MNXR113526: cannabigerolate:oxygen oxidoreductase (cyclizing, cannabidiolate-forming)

Reaction: cannabidiolate (MNXM45385) + H2O2 (MNXM732620) = cannabigerolate (MNXM7146) + O2 (MNXM735438)
Mass and charge balanced.
EC numbers: 1.21.3.8 (cannabidiolic acid synthase)

The same reaction in each source database:
- KEGG R10160 (cannabigerolate:oxygen oxidoreductase (cyclizing, cannabidiolate-forming)): Cannabigerolate + Oxygen <=> Cannabidiolic acid + Hydrogen peroxide
- MetaCyc RXN-7855: cannabigerolate + dioxygen => cannabidiolate + hydrogen peroxide
- Rhea 34411: cannabigerolate + O2 = cannabidiolate + H2O2
- ModelSEED rxn40049 (cannabigerolate:oxygen oxidoreductase (cyclizing, cannabidiolate-forming)): O2 + CBGA = H2O2 + Cannabidiolic acid
